MNXR178933: TRANS-RXNAVI-26524.ce.brachyexp.L-RIBULOSE_L-RIBULOSE

Reaction: PMF (MNXM01) [side 1] + beta-L-ribulofuranose (MNXM1371693) [side 1] = PMF (MNXM01) [side 2] + beta-L-ribulofuranose (MNXM1371693) [side 2]
Mass and charge balanced. Transport between compartments.

The same reaction in each source database:
- ModelSEED rxn29649 (TRANS-RXNAVI-26524.ce.brachyexp.L-RIBULOSE_L-RIBULOSE): H+ [outside] + L-Ribulose [outside] = H+ [inside] + L-Ribulose [inside]
